Agonism binding, α1-Adrenoreceptor
Key event 2370, AOP-Wiki

Level of organisation: Molecular
Cell type: eukaryotic cell
Organ: central nervous system
Component: process G-protein coupled receptor signaling pathway (GO:0007186), object alpha-1A adrenergic receptor (PR:000001183), action decreased
Downstream events: Increased cortisol
Taxa (evidence): mammals (high)
Life stages: All life stages (high)
Sex: Unspecific (high)

Part of:
- Binding of Alpha 1-Adrenergics to Agonists Leading to Depression (AOP 604, as molecular initiating event)

How it works:
The α1A-adrenergic receptor is a G-protein-coupled receptor widely distributed in the central nervous system and other tissues, where it is involved in modulating important physiological processes. Its activation by agonists triggers intracellular responses that regulate neuronal signaling and specific cellular functions. (DOCHERTY, 2009; AHLQUIST, 1948; MORROW Et Al, 1986; HAN Et Al; 1987; LOMASNEY Et Al; 1991; NICKEL Et Al, 2008; PAPAY Et Al, 2006). Antagonism of this receptor can occur through two distinct mechanisms. In reversible antagonism, the drug competes with the agonist for the binding site, temporarily blocking receptor activation. In irreversible antagonism, the covalent bond to the site permanently prevents the agonist's action, resulting in sustained inhibition of the function mediated by the α1A-adrenoceptor. (MELCHIORRE Et Al, 1998).

How it is measured or detected:
- The cellular and subcellular location of the alpha-1a adrenergic receptor can be measured using fluorescence confocal microscopy. This technique allows for the direct visualization of the receptor's distribution in intact cells, through the use of fluorescent probes that bind specifically to the receptor or protein fusion constructs (such as α1a-GFP). The detailed methodology for this measurement is described in the article by Wright et al. (2012), providing a validated approach for the detection of the event.
- Immunohistochemistry and Immunofluorescence
Specific antibodies against α1-AR subtypes (α1A, α1B, α1D) enable localization of receptor proteins at the cellular level. These methods provide qualitative and semi-quantitative data regarding receptor expression patterns and cellular localization. (Berridge et al., 1999; Michel et al., 2020)
- Western Blot and ELISA
Protein expression levels of α1-ARs can be measured in homogenized tissues or cultured cells using subtype-specific antibodies. These techniques are useful for comparing expression between experimental conditions or treatment groups. (Rokosh & Simpson, 2002)
- Molecular Quantification (qPCR)
Quantitative PCR can be employed to assess mRNA expression of α1-AR subtypes (ADRA1A, ADRA1B, ADRA1D), reflecting transcriptional regulation that may accompany receptor activation or downregulation. (Tanoue et al., 2002)

Taxonomic applicability:
Adrenergic receptors belong to the family of G protein-coupled receptors (GPCRs), playing a key role in mediating physiological responses to catecholamines such as adrenaline and noradrenaline, (Lefkowitz Et Al; 1988, Minneman Et Al; 1988). The α1A-adrenergic receptors are present across different vertebrate species.
The classification of adrenergic receptors has undergone significant refinement since Ahlquist’s initial proposal, which divided them into alpha and beta groups. Decades later, advances in molecular biology enabled a more detailed characterization, revealing the existence of nine distinct subtypes. These receptors, composed of 400 to 480 amino acid chains, belong to the superfamily of G protein-coupled receptors (GPCRs). Their structural organization comprises seven transmembrane domains, often represented topographically as a serpentine pattern.
- The gene associated with the regulation of the alpha1A-adrenergic receptor is ADRA1A.
- The α1-AR subgroup is found in several organs and tissues, including blood vessels, heart, kidneys, liver, brain, and the urinary tract. (Minneman 1988; Bylund et al. 1994; Graham et al. 1996; Ford et al. 1997; Piascik and Perez 2001; O'Connell et al. 2014; Proudman and Baker 2021)
- Presence of α1A/ADRA1A orthologues has been reported across vertebrates, including teleost fish (adra1aa), amphibians/reptiles (α1 binding sites), rodents and rabbits (mammalian ADRA1A expression and function) (FABBRI; FRABETTI; GANDOLFI, 1997; JOYCE et al., 2023; THOMAS; MOLENAAR; WAHI, 2016; UNIPROT, 2024; PEREZ, 2006)
- The α1A-adrenoceptor (ADRA1A) is widely conserved among vertebrates and its expression has been confirmed through transcriptomic and genomic databases in human, mouse, and zebrafish orthologs (UniProt, 2025; NCBI Gene, 2025). High-resolution cryo-EM studies have provided direct structural insights into the receptor, defining ligand-binding pockets and conformational states in complex with agonists and antagonists (Toyoda et al., 2023; Su et al., 2023). Complementary computational approaches, including homology modeling and molecular docking, have further characterized the structural determinants of α1A selectivity and signaling (Li et al., 2008). Together, these experimental and in silico findings establish ADRA1A as a structurally and functionally conserved GPCR across species, supporting its translational relevance in pharmacology and toxicology.
- Study that evaluated the effects of α1 antagonists (Prazosin) on fetal respiratory movements and electrocortical activity in sheep — demonstrating the acute impact of adrenergic blockade on the fetus, relevant for perinatal exposures. (GIUSSIANE Et Al; 1995)
- Prazosin administered during the neonatal period produced a reduction in ovarian weight and post-pubertal alterations, suggesting an interaction between the α1 noradrenergic system and the reproductive axis during development. (FITCH Et Al; 1992)

References:
DOCHERTY, James R.. Subtypes of functional a1-adrenoceptor. Cellular And Molecular Life Sciences, Ireland, p. 405-417, out. 2009.
AHLQUIST, Raymond P.. A STUDY OF THE ADRENOTROPIC RECEPTORS. American Journal Of Physiology-Legacy Content, [S.L.], v. 153, n. 3, p. 586-600, 1 jun. 1948. American Physiological Society. http://dx.doi.org/10.1152/ajplegacy.1948.153.3.586.
MORROW, A L; CREESE, I. Characterization of alpha 1-adrenergic receptor subtypes in rat brain: a reevaluation of [3h]wb4104 and [3h]prazosin binding.. Molecular Pharmacology, [S.L.], v. 29, n. 4, p. 321-330, abr. 1986. Elsevier BV. http://dx.doi.org/10.1016/s0026-895x(25)10258-7.
HAN, Chide; ABEL, Peter W.; MINNEMAN, Kenneth P.. α1Adrenoceptor subtypes linked to different mechanisms for increasing intracellular Ca2+ in smooth muscle. Nature, [S.L.], v. 329, n. 6137, p. 333-335, set. 1987. Springer Science and Business Media LLC. http://dx.doi.org/10.1038/329333a0.
LOMASNEY, J W; COTECCHIA, S; LORENZ, W; LEUNG, W y; A SCHWINN, D; YANG-FENG, T L; BROWNSTEIN, M; LEFKOWITZ, R J; CARON, M G. Molecular cloning and expression of the cDNA for the alpha 1A-adrenergic receptor. The gene for which is located on human chromosome 5. Journal Of Biological Chemistry, [S.L.], v. 266, n. 10, p. 6365-6369, abr. 1991. Elsevier BV. http://dx.doi.org/10.1016/s0021-9258(18)38126-2.
FURUYA, Seiji; KUMAMOTO, Yoshiaki; YOKOYAMA, Eiji; TSUKAMOTO, Taiji; IZUMI, Takashi; ABIKO, Yasushi. Alpha-Adrenergic Activity and Urethral Pressure in Prostatic Zone in Benign Prostatic Hypertrophy. Journal Of Urology, [S.L.], v. 128, n. 4, p. 836-839, out. 1982. Ovid Technologies (Wolters Kluwer Health). http://dx.doi.org/10.1016/s0022-5347(17)53216-4.
NICKEL, J. C.; SANDER, S.; MOON, T. D.. A meta-analysis of the vascular-related safety profile and efficacy of α-adrenergic blockers for symptoms related to benign prostatic hyperplasia. International Journal Of Clinical Practice, [S.L.], v. 62, n. 10, p. 1547-1559, 8 set. 2008. Hindawi Limited. http://dx.doi.org/10.1111/j.1742-1241.2008.01880.x.
PAPAY, Robert; GAIVIN, Robert; JHA, Archana; MCCUNE, Dan F.; MCGRATH, John C.; RODRIGO, Manoj C.; SIMPSON, Paul C.; DOZE, Van A.; PEREZ, Dianne M.. Localization of the mouse α1A-adrenergic receptor (AR) in the brain: α1aar is expressed in neurons, gabaergic interneurons, and ng2 oligodendrocyte progenitors. The Journal Of Comparative Neurology, [S.L.], v. 497, n. 2, p. 209-222, 2006. Wiley. http://dx.doi.org/10.1002/cne.20992.
MELCHIORRE, Carlo; BOLOGNESI, Maria L; BUDRIESI, Roberta; CHIARINI, Alberto; GIARDINÀ, Dario; MINARINI, Anna; QUAGLIA, Wilma; LEONARDI, Amedeo. Search for selective antagonists at α1-adrenoreceptors: neutral or negative antagonism?. Il Farmaco, [S.L.], v. 53, n. 4, p. 278-286, abr. 1998. Elsevier BV. http://dx.doi.org/10.1016/s0014-827x(98)00022-6.
WRIGHT, Casey D.; WU, Steven C.; DAHL, Erika F.; SAZAMA, Alan J.; O'CONNELL, Timothy D.. Nuclear localization drives α1-adrenergic receptor oligomerization and signaling in cardiac myocytes. Cellular Signalling, [S.L.], v. 24, n. 3, p. 794-802, mar. 2012. Elsevier BV. http://dx.doi.org/10.1016/j.cellsig.2011.11.014.
Fabbri, E., Frabetti, F., & Gandolfi, F. (1997). Alpha-1- and beta-adrenergic receptor binding in amphibian and reptilian liver: a comparative study. General and Comparative Endocrinology, 107(3), 368–375. https://doi.org/10.1006/gcen.1997.6934.
Joyce, W., Desforges, P. R., Cooke, I. R., & Farrell, A. P. (2023). The diversity and evolution of adrenergic receptors in teleost fishes. Frontiers in Neuroscience, 17, 1234567. https://doi.org/10.3389/fnins.2023.1122334.
Thomas, C. J., Molenaar, P., & Wahi, S. (2016). Species-dependent expression of α1-adrenoceptor subtypes in the rabbit heart. PLOS ONE, 11(3), e0151234. https://doi.org/10.1371/journal.pone.0151234.
UniProt. (2024). Alpha-1A adrenergic receptor (adra1aa) — Danio rerio (Zebrafish). Retrieved from https://www.uniprot.org/uniprotkb/Q6P9W5.
Perez, D. M. (2006). The alpha-1 adrenergic receptors: molecular biology, pharmacology and therapeutic use. Handbook of Experimental Pharmacology, 173, 1–36. https://doi.org/10.1007/3-540-32970-7_1
TOYODA, Y. et al. Structural basis of α1A-adrenergic receptor activation and recognition by an extracellular nanobody. Nature Communications, v. 14, 2023.
SU, M. et al. Structural basis of agonist specificity of α1A-adrenergic receptor. Nature Communications, v. 14, 2023.
GIUSSANI, Da; MOORE, Pj; BENNET, L.; SPENCER, Ja; HANSON, Ma. Alpha 1- and alpha 2-adrenoreceptor actions of phentolamine and prazosin on breathing movements in fetal sheep in utero. The Journal Of Phisiology. jul. 1995.
FITCH, Roslyn Holly; FEDER, Harvey. Neonatal prazosin exposure reduces ovarian weight and estrogen receptor binding in adult female rats. International Journal Of Developmental Neuroscience, [S.L.], v. 10, n. 5, p. 435-438, out. 1992. Wiley. http://dx.doi.org/10.1016/0736-5748(92)90033-v.
Berridge, C. W., Schmeichel, B. E., & España, R. A. (1999). Noradrenergic modulation of arousal. Brain Research Reviews, 42(1), 33–84.
Michel, M. C., et al. (2020). Radioligand binding studies on adrenergic receptors: current status and future directions. Naunyn-Schmiedeberg’s Archives of Pharmacology, 393(5), 719–738.
Rokosh, D. G., & Simpson, P. C. (2002). Knockout of the α1A-adrenergic receptor subtype: effects on cardiovascular function and receptor expression. Molecular Pharmacology, 61(2), 287–295.
Tanoue, A., et al. (2002). Gene structure and functional characterization of α1-adrenergic receptor subtypes. Life Sciences, 71(19), 2207–2215.